# central kinetochore subunit AME1
KEGG ortholog K11556
Symbol: AME1

Functional classification
* KEGG Orthology (KO) > Brite Hierarchies > Protein families: genetic information processing > Chromosome and associated proteins
* Chromosome and associated proteins > Eukaryotic type > Centromeric chromatin formation proteins > Kinetochore proteins > COMA complex

Genes in model organisms
* Saccharomyces cerevisiae (budding yeast): AME1

References
* Knockleby J and Vogel J. The COMA complex is required for Sli15/INCENP-mediated correction of defective kinetochore attachments. Cell Cycle 8:2570-7 (2009) PMID:19597337
